Methanophenazine
KEGG compound C11903
Also called: 2-(2,3-Dihydro-all-trans-pentaprenyloxy)phenazine; 2-(2,3-Dihydropentaprenyloxy)phenazine

Properties:
- Formula: C37H50N2O
- Exact mass: 538.3923
- Mol weight: 538.80

Reactions:
- Coenzyme M 7-mercaptoheptanoylthreonine-phosphate heterodisulfide + Dihydromethanophenazine <=> Coenzyme B + Coenzyme M + Methanophenazine (R04540, EC 1.8.98.1)
- Methanophenazine + Hydrogen <=> Dihydromethanophenazine (R09095, EC 1.12.98.3, 1.12.2.-)
- Reduced coenzyme F420 + Methanophenazine <=> Coenzyme F420 + Dihydromethanophenazine (R11874, EC 1.5.98.3)

Cross-references:
- PubChem: 14065
- NIKKAJI: J1.179.109C
